Curated chemical-gene interactions, Comparative Toxicogenomics Database
Organism: Eriocheir sinensis

The compound results in increased expression of mRNA:
- BAX, BCL2, CASP3, CASP7, CASP8 (PMID 33977345)

The compound results in increased expression of protein:
- BAX, BCL2, CASP7 (PMID 33977345)

The compound results in increased activity of protein:
- CASP9, GSR (PMID 33977345)

Interactions in context:
- the compound results in increased expression of and results in increased activity of CASP3 protein (PMID 33977345)
- the compound results in increased expression of and results in increased activity of CASP8 protein (PMID 33977345)

Effects on cell and tissue processes:
- the compound results in increased apoptotic process, in Hepatopancreas (PMID 33977345)
- the compound affects glutathione metabolic process, in Hepatopancreas (PMID 33977345)
- [the compound affects glutathione metabolic process] which results in increased abundance of Glutathione, in Hepatopancreas (PMID 33977345)
- the compound affects glutathione peroxidase activity, in Hepatopancreas (PMID 33977345)
- the compound results in increased glutathione transferase activity, in Hepatopancreas (PMID 33977345)
- the compound affects lipid catabolic process, in Hepatopancreas (PMID 33977345)
- [the compound affects lipid catabolic process] which results in increased abundance of Lipid Peroxides, in Hepatopancreas (PMID 33977345)
- the compound affects reactive oxygen species metabolic process, in Hepatopancreas (PMID 33977345)
- [the compound affects reactive oxygen species metabolic process] which results in increased abundance of Reactive Oxygen Species, in Hepatopancreas (PMID 33977345)
- the compound results in increased superoxide dismutase activity, in Hepatopancreas (PMID 33977345)

Compound: cyanoginosin LR (MeSH C057862)
